Pathway figure: Transcriptome analysis of an incompatible Persea americana-Phytophthora cinnamomi interaction reveals the involvement of SA- and JA-pathways in a successful defense response
Paper: Transcriptome analysis of an incompatible Persea americana-Phytophthora cinnamomi interaction reveals the involvement of SA- and JA-pathways in a successful defense response. Noëlani van den Berg, et al. PLoS One. 2018;13(10):e0205705. PMC6192619, F5

Caption: At 6 hrs an induction of signaling pathways and transcription factors occurred, which was linked to SA signaling. Subsequently at 18 hrs, both SA and JA-linked induction of ROS, cell wall strengthening and PR transcripts were observed. At 24 hrs transcripts related to lignin formation, flavonoid and volatile compound generation, as well as JA-linked ROS were up regulated. Text shaded in pink are SA-linked, text shaded in green are JA-linked. The pathogen is indicated in grey, nucleus in blue and lignin deposition in maroon.
